DUMP biosynthesis in Geobacter sp. (strain M21)

Class: Pyrimidine metabolism

Sub-pathway: dUMP from dCTP (dUTP route)
Step 2 of 2: Deoxyuridine 5'-triphosphate nucleotidohydrolase, gene dut (GM21_2974), UniProt C6E2P3, EC 3.6.1.23
  dUTP + H2O = dUMP + diphosphate + H(+) [RHEA:10248]
  Cofactors: Mg(2+)
  Function: This enzyme is involved in nucleotide metabolism: it produces dUMP, the immediate precursor of thymidine nucleotides and it decreases the intracellular concentration of dUTP so that uracil cannot be incorporated into DNA.
  Evidence for the pathway: by sequence model
